L-arginine biosynthesis in Campylobacter concisus (strain 13826)

Class: Amino-acid biosynthesis

Sub-pathway: L-arginine from L-ornithine and carbamoyl phosphate
Step 2 of 3: Argininosuccinate synthase, gene argG (Ccon26_09420), UniProt A7ZDF2, EC 6.3.4.5
  L-citrulline + L-aspartate + ATP = 2-(N(omega)-L-arginino)succinate + AMP + diphosphate + H(+) [RHEA:10932]
  Location: Cytoplasm
  Evidence for the pathway: by sequence model
Step 3 of 3: Argininosuccinate lyase, gene argH (Ccon26_04990), UniProt A7ZC90, EC 4.3.2.1
  2-(N(omega)-L-arginino)succinate = fumarate + L-arginine [RHEA:24020]
  Location: Cytoplasm
  Evidence for the pathway: by sequence model
